MNXR198334: reaction in the MetaNetX namespace

Reaction: sucrose (MNXM1104180) + 6-kestotriose (MNXM733775) = 6,6-kestotetraose (MNXM1363483) + beta-D-glucose (MNXM1364060)
Mass and charge balanced.
Compounds:
- sucrose (MNXM1104180; chebi:17992), C12H22O11, charge 0, SMILES OC[C@H]1O[C@@](CO)(O[C@H]2O[C@H](CO)[C@@H](O)[C@H](O)[C@H]2O)[C@@H](O)[C@@H]1O
- 6-kestotriose (MNXM733775; chebi:64833), C18H32O16, charge 0, SMILES OC[C@H]1O[C@@](CO)(OC[C@H]2O[C@@](CO)(O[C@H]3O[C@H](CO)[C@@H](O)[C@H](O)[C@H]3O)[C@@H](O)[C@@H]2O)[C@@H](O)[C@@H]1O
- 6,6-kestotetraose (MNXM1363483; chebi:64836), C24H42O21, charge 0, SMILES OC[C@H]1O[C@@](CO)(OC[C@H]2O[C@@](CO)(OC[C@H]3O[C@@](CO)(O[C@H]4O[C@H](CO)[C@@H](O)[C@H](O)[C@H]4O)[C@@H](O)[C@@H]3O)[C@@H](O)[C@@H]2O)[C@@H](O)[C@@H]1O
- beta-D-glucose (MNXM1364060; chebi:15903), C6H12O6, charge 0, SMILES OC[C@H]1O[C@@H](O)[C@H](O)[C@@H](O)[C@@H]1O

The same reaction in each source database:
- Rhea 33779: 6-kestotriose + sucrose = 6,6-kestotetraose + beta-D-glucose
